alpha-glucan degradation locus of Marinovum sp. (PUL0725)
=========================================================

Experimentally studied polysaccharide utilization locus (dbCAN-PUL).
Substrate: alpha-glucan
Direction: degradation
Organism: Marinovum sp.
Genome: NZGN01000053.1, 366-10437
Loci: CMH04_05580-CMH04_05620
Evidence: NMR, clone and expression, enzyme kinetic analysis
PMID: 38180643
CAZyme families: GH13_23

Genes in order:

CMH04_05580, 1-1059 (-): transporter, TC 3.A.1.1.24
CMH04_05585, 1046-2614 (-): CAZyme, GH13_23
CMH04_05590, 2618-3844 (-): transporter, TC 3.A.1.1.8
CMH04_05595, 3859-5112 (-): transporter, TC 3.A.1.1.8
CMH04_05600, 5188-6531 (-): transporter, TC 3.A.1.1.8
CMH04_05605, 6754-7215 (-): flavin oxidoreductase
CMH04_05610, 7237-8127 (-): transporter, TC 8.A.5.1.7
CMH04_05615, 8127-9281 (-): alkanesulfonate monooxygenase
CMH04_05620, 9395-10072 (+): transcription factor, GntR,DBD-SUPERFAMILY + 0043758